sparsentan
Mus musculus, Comparative Toxicogenomics Database, MeSH C000634424

Sparsentan results in decreased expression of mRNA:
- Agtr1a, Ccl2, Edn1, Ednra, Il6, Nfkb1, Tgfb1 (PMID 38271614)

Effects on cell and tissue processes:
- sparsentan inhibits the reaction [TRPC6 protein results in decreased blood circulation], in Kidney (PMID 39226116)
- sparsentan inhibits the reaction [[[[EDN1 protein co-treated with AGT protein] affects the susceptibility to TRPC6 protein] which affects calcium ion homeostasis] which results in increased abundance of Calcium], in Podocytes (PMID 39226116)
- sparsentan inhibits the reaction [[TRPC6 protein affects calcium ion homeostasis] which results in increased abundance of Calcium], in Podocytes (PMID 39226116)
- sparsentan inhibits the reaction [[[EDN1 protein co-treated with AGT protein] affects cellular calcium ion homeostasis] which results in increased abundance of Calcium], in Blood Vessels, Myocytes, Smooth Muscle (PMID 39226116)
- sparsentan inhibits the reaction [TRPC6 protein results in increased negative regulation of glomerular filtration], in Kidney (PMID 39226116)
- sparsentan inhibits the reaction [TRPC6 protein results in decreased podocyte development], in Kidney (PMID 39226116)
- sparsentan results in increased positive regulation of glomerular filtration, in Kidney (PMID 39226116)
- sparsentan inhibits the reaction [[TRPC6 protein affects the susceptibility to AGT protein] which affects regulation of blood pressure], in Cardiovascular System (PMID 39226116)
- sparsentan inhibits the reaction [[TRPC6 protein affects regulation of glomerular filtration] which results in increased transport of ALB protein], in Kidney (PMID 39226116)
- sparsentan inhibits the reaction [TRPC6 protein affects regulation of mitochondrial membrane potential], in Kidney, Mitochondria (PMID 39226116)
- sparsentan affects the reaction [[TRPC6 protein affects tissue remodeling] which affects the expression of CDH5 protein], in Kidney (PMID 39226116)
- sparsentan affects the reaction [[TRPC6 protein affects tissue remodeling] which affects the expression of REN1 protein], in Kidney (PMID 39226116)
- sparsentan results in increased tissue remodeling, in Kidney (PMID 39226116)
- [sparsentan results in increased tissue remodeling] which results in increased expression of CDH5 protein, in Kidney (PMID 39226116)
- [sparsentan results in increased tissue remodeling] which results in increased expression of REN1 protein, in Kidney (PMID 39226116)
- sparsentan inhibits the reaction [[[EDN1 protein co-treated with AGT protein] affects the susceptibility to TRPC6 protein] which results in increased vasoconstriction], in Kidney, Arterioles (PMID 39226116)
- sparsentan inhibits the reaction [[EDN1 protein co-treated with AGT protein] results in increased vasoconstriction], in Kidney, Arterioles (PMID 39226116)
- sparsentan inhibits the reaction [TRPC6 protein results in increased vasoconstriction], in Kidney, Arterioles (PMID 39226116)
- sparsentan results in increased vasodilation, in Kidney, Arterioles (PMID 39226116)
